LAMININ
Organism: Homo sapiens
Source: CellChatDB complex, pathway

Members (16):
- CD44, DAG1, LAMA1, LAMA2, LAMA3, LAMA4, LAMA5, LAMB1, LAMB2, LAMB3, LAMC1, LAMC2, LAMC3, SV2A, SV2B, SV2C